GTF3C3 (general transcription factor IIIC, polypeptide 3, 102kDa)
Signalling relations curated in SPIKE. Organism: Homo sapiens.

- Member of: TFIIIC (complex)
- Interacts with: MYC (IP) [PMID 17353931]; MAGEA6 (Y2H) [PMID 17145710]; CIAO1 (Y2H) [PMID 17145710]; BRF1 (IP) [PMID 16713569]; GSTK1 (Y2H) [PMID 17145710]